Lockd, Dhx36 mouse PMID:35675771
GO-CAM causal activity model. Organism: Mus musculus.
Gene products: Anp32e, Dhx36, Lockd

Activities in causal order:
1. activity of Lockd [mutant phenotype: PMID 35675771]
   is causally upstream of or within myoblast proliferation [mutant phenotype: PMID 35675771]

2. activity of Lockd [mutant phenotype: PMID 35675771]
   is causally upstream of or within skeletal muscle tissue regeneration [mutant phenotype: PMID 35675771]

3. activity of Lockd [mutant phenotype: PMID 35675771]
   is causally upstream of or within step 4 (translation) [mutant phenotype: PMID 35675771]

4. translation
   input: Anp32e [PMID 35675771]

5. activity of Lockd [mutant phenotype: PMID 35675771]
   is causally upstream of or within step 6 (response to wounding) [mutant phenotype: PMID 35675771]

6. response to wounding
   occurs in: muscle tissue [PMID 35675771]

7. activity of Lockd [mutant phenotype: PMID 35675771]
   is causally upstream of or within step 8 (cell population proliferation) [mutant phenotype: PMID 35675771]

8. cell population proliferation
   occurs in: skeletal muscle satellite cell [PMID 35675771]

9. activity of Lockd [mutant phenotype: PMID 35675771]
   is causally upstream of or within regulation of cell cycle [mutant phenotype: PMID 35675771]

10. activity of Lockd [mutant phenotype: PMID 35675771]
   is causally upstream of or within regulation of protein binding [mutant phenotype: PMID 35675771]

11. protein binding, enabled by Lockd [physical interaction: PMID 35675771]

12. lncRNA binding, enabled by Dhx36 [direct assay: PMID 35675771]